GTP cyclohydrolase II
EC 3.5.4.25
Class: Hydrolases > Acting on carbon-nitrogen bonds, other than peptide bonds > In cyclic amidines
Systematic name: GTP 7,8-8,9-dihydrolase (formate-releasing, phosphate-releasing)
Also called: guanosine triphosphate cyclohydrolase II; GTP-8-formylhydrolase; ribA (gene name); GTP 7,8-8,9-dihydrolase (diphosphate-forming)

Reaction
- GTP + 4 H2O = formate + 2,5-diamino-6-hydroxy-4-(5-phospho-D-ribosylamino)pyrimidine + 2 phosphate

Reactions in KEGG
- GTP + 4 H2O <=> Formate + 2,5-Diamino-6-(5-phospho-D-ribosylamino)pyrimidin-4(3H)-one + 2 Orthophosphate (R00425)

Substrates
- GTP; H2O

Products
- formate; 2,5-diamino-6-hydroxy-4-(5-phospho-D-ribosylamino)pyrimidine; phosphate

Pathways
- Riboflavin metabolism (map00740)
- Folate biosynthesis (map00790)
- Metabolic pathways (map01100)
- Biosynthesis of secondary metabolites (map01110)

Comment
- The enzyme, found in prokaryotes and some eukaryotes, hydrolytically cleaves the C-N bond at positions 8 and 9 of GTP guanine, followed by a subsequent hydrolytic attack at the base, which liberates formate, and cleavage of the alpha-beta phosphodiester bond of the triphosphate to form diphosphate. The enzyme continues with a slow cleavage of the diphosphate to form two phosphate ions. The enzyme requires zinc and magnesium ions for the cleavage reactions at the GTP guanine and triphosphate sites, respectively. It is one of the enzymes required for flavin biosynthesis in many bacterial species, lower eukaryotes, and plants. cf. EC 3.5.4.16, GTP cyclohydrolase I, EC 3.5.4.29, GTP cyclohydrolase IIa, and EC 3.5.4.39, GTP cyclohydrolase IV.

Orthologs
- 3,4-dihydroxy 2-butanone 4-phosphate synthase / GTP cyclohydrolase II (ribBA, K14652): Arabidopsis RIBA2, RIBA3, GCH
- GTP cyclohydrolase II (ribA, RIB1, K01497): budding yeast RIB1; E. coli ribA

History
- EC 3.5.4.25 created 1984, modified 2011, modified 2022

References
- Foor F and Brown GM. Purification and properties of guanosine triphosphate cyclohydrolase II from Escherichia coli. J Biol Chem 250:3545-51 (1975) PMID:235552
- Ritz H et al. Biosynthesis of riboflavin: studies on the mechanism of GTP cyclohydrolase II. J Biol Chem 276:22273-7 (2001) PMID:11301327
- Schramek N et al. Biosynthesis of riboflavin. Single turnover kinetic analysis of GTP cyclohydrolase II. J Biol Chem 276:44157-62 (2001) PMID:11553632
- Ren J et al. GTP cyclohydrolase II structure and mechanism. J Biol Chem 280:36912-9 (2005) PMID:16115872
- Smith MM et al. Finding Ways to Relax: A Revisionistic Analysis of the Chemistry of E. coli GTP Cyclohydrolase II. Biochemistry 60:3027-3039 (2021) PMID:34569786
